MNXR166270: hygromycin-B 7''-O-kinase

Reaction: H(+) (MNXM1) + ADP (MNXM40333) + 7''-O-phosphohygromycin B (MNXM736190) = ATP (MNXM3) + hygromycin B (MNXM732868)
Mass and charge balanced.
Compounds:
- H(+) (MNXM1; mnx:PROTON), H, charge 1, SMILES [H+]
- ADP (MNXM40333; chebi:456216), C10H12N5O10P2, charge -3, SMILES NC1=NC=NC2=C1N=CN2[C@@H]1O[C@H](COP(=O)([O-])OP(=O)([O-])[O-])[C@@H](O)[C@H]1O
- 7''-O-phosphohygromycin B (MNXM736190; chebi:57929), C20H39N3O16P, charge 1, SMILES C[NH2+][C@H]1C[C@@H]([NH3+])[C@H](O)[C@@H](O[C@@H]2O[C@H](CO)[C@H](O)[C@@H]3O[C@]4(O[C@H]23)O[C@H](C([NH3+])COP(=O)([O-])[O-])[C@H](O)[C@H](O)[C@H]4O)[C@@H]1O
- ATP (MNXM3; chebi:30616), C10H12N5O13P3, charge -4, SMILES NC1=NC=NC2=C1N=CN2[C@@H]1O[C@H](COP(=O)([O-])OP(=O)([O-])OP(=O)([O-])[O-])[C@@H](O)[C@H]1O
- hygromycin B (MNXM732868; chebi:57971), C20H40N3O13, charge 3, SMILES C[NH2+][C@H]1C[C@@H]([NH3+])[C@H](O)[C@@H](O[C@@H]2O[C@H](CO)[C@H](O)[C@@H]3O[C@]4(O[C@H]23)O[C@H](C([NH3+])CO)[C@H](O)[C@H](O)[C@H]4O)[C@@H]1O
EC numbers: 2.7.1.119 (hygromycin-B 7''-O-kinase)

The same reaction in each source database:
- Rhea 23388: hygromycin B + ATP = 7''-O-phosphohygromycin B + ADP + H(+)
